SAP130
Organism: Homo sapiens
Identifier: Q9H0E3
Protein name: Histone deacetylase complex subunit SAP130

Regulation collected from pathway and interaction resources:
1. AR (Androgen receptor) regulates transcription of SAP130 [HTRIdb; PMID 20610535]
2. Binding partners, no direction known: SMAD3 [HPRD, SPIKE; PMID 15231748]

Intercellular roles and location: intracellular